Curated chemical-gene interactions, Comparative Toxicogenomics Database
Organism: Rattus norvegicus

The compound results in increased expression of mRNA:
- Nos2, Ptgs2 (PMID 16399999)
- Sgpl1 (PMID 17164439)

The compound results in decreased expression of mRNA:
- Sphk1 (PMID 17164439)

Interactions in context:
- the compound inhibits the reaction [Progesterone results in increased expression of SPHK1 mRNA] (PMID 17164439)

Compound: onapristone (MeSH C053238)
